PRSS48 (Homo sapiens): relations recorded in Comparative Toxicogenomics Database

PRSS48 is affected by Lactic Acid [PMID 30851411]; rotenone [PMID 29955902].